Organism: Mus musculus
Source: PhosphoSitePlus regulatory sites

Modified sites with a known effect (2):
- S657 phosphorylation: QSDFEGFsYVNPQFV | domain Pkinase_C | function: molecular association, regulation | process: cytoskeletal reorganization; signaling pathway regulation | protein binding: fascin (induced) | PMID 18851840; 30683702
- Y658 phosphorylation: SDFEGFSyVNPQFVH | domain Pkinase_C | function: molecular association, regulation | protein binding: GRB2 (induced) | PMID 12881490

Protein: Prkca (protein kinase C, alpha)
Protein type: EC 2.7.11.13; KINASE; Kinase, protein; Oncoprotein; Protein kinase, AGC; Protein kinase, Ser/Thr (non-receptor)
UniProt: P20444
